MNXR196667: UDP-rhamnose:soyasaponin III rhamnosyltransferase

Reaction: UDP + H(+) + soyasaponin I = UDP-beta-L-rhamnose + soyasaponin III
Mass and charge balanced.
Compounds:
- UDP (MNXM1102128; chebi:58223), C9H11N2O12P2, charge -3, SMILES O=C1C=CN([C@@H]2O[C@H](COP(=O)([O-])OP(=O)([O-])[O-])[C@@H](O)[C@H]2O)C(=O)N1
- H(+) (MNXM1; mnx:PROTON), H, charge 1, SMILES [H+]
- soyasaponin I (MNXM735023; chebi:62916), C48H77O18, charge -1, SMILES C[C@@H]1O[C@@H](O[C@H]2[C@H](O[C@H]3[C@H](O[C@H]4CC[C@@]5(C)[C@@H](CC[C@]6(C)[C@@H]5CC=C5[C@@H]7CC(C)(C)C[C@@H](O)[C@]7(C)CC[C@]56C)[C@@]4(C)CO)O[C@H](C(=O)[O-])[C@@H](O)[C@@H]3O)O[C@H](CO)[C@H](O)[C@@H]2O)[C@H](O)[C@H](O)[C@H]1O
- UDP-beta-L-rhamnose (MNXM1104675; chebi:83836), C15H22N2O16P2, charge -2, SMILES C[C@@H]1O[C@H](OP(=O)([O-])OP(=O)([O-])OC[C@H]2O[C@@H](N3C=CC(=O)NC3=O)[C@H](O)[C@@H]2O)[C@H](O)[C@H](O)[C@H]1O
- soyasaponin III (MNXM1371479; chebi:62911), C42H67O14, charge -1, SMILES CC1(C)C[C@@H](O)[C@]2(C)CC[C@]3(C)C(=CC[C@@H]4[C@@]5(C)CC[C@H](O[C@@H]6O[C@H](C(=O)[O-])[C@@H](O)[C@H](O)[C@H]6O[C@@H]6O[C@H](CO)[C@H](O)[C@H](O)[C@H]6O)[C@](C)(CO)[C@@H]5CC[C@]43C)[C@@H]2C1
EC numbers: 2.4.1.273 (soyasaponin III rhamnosyltransferase)

The same reaction in each source database:
- KEGG R09754 (UDP-rhamnose:soyasaponin III rhamnosyltransferase): UDP-L-rhamnose + Soyasaponin III <=> UDP + Soyasaponin I
- MetaCyc RXN-12320: UDP-beta-L-rhamnose + soyasaponin III => H+ + UDP + soyasaponin I
- Rhea 31491: soyasaponin III + UDP-beta-L-rhamnose = soyasaponin I + UDP + H(+)
